Alzheimer’s Disease and Green Tea: Epigallocatechin-3-Gallate as a Modulator of Inflammation and Oxidative Stress
Alzheimer’s Disease and Green Tea: Epigallocatechin-3-Gallate as a Modulator of Inflammation and Oxidative Stress. Víctor Valverde-Salazar, et al. Antioxidants (Basel). 2023 Jul;12(7):1460. PMC10376369, F6

Modulation of MAPK pathway by EGCG in Alzheimer’s disease. Upon oxidative stress, EGCG induces antioxidant defences with the activation of the Keap1/Nrf2/ARE pathway (1) and increases ERK1/2 (2), promoting cell survival (3) and neuroprotective effects (4). Conversely, EGCG inhibits the ERK (5), p38 (6) and JNK (7) pathways whose effects contribute to mitochondrial disfunction and altered dynamics (8), induce tau protein hyperphosphorylation and aggregation (9) and increase apoptosis (10) and inflammation (11), leading to cell death (12). Therefore, EGCG can avoid this cell death (13).

Candidate Homo sapiens genes, from OCR of the figure and alias matching: AIMP2, MAPK8, MAPK9, MAPK10, CRK, MAPK14, MAPK1, GRAP2, AHSA1, POLDIP2, MAPK11, MAPK12, MAPK13, EPHB2, MAPK3, KEAP1, GABPA, NFE2L2
